Kinetic measurements of one enzymatic reaction
Homo sapiens: dipeptidyl-peptidase IV (EC 3.4.14.5), DPP4 (P27487). Source: Dipeptidyl peptidase 9 has two forms, a broad tissue distribution, cytoplasmic localization and DPIV-like peptidase activity (PMID 15245913).
  - forward direction; rate law Michaelis-Menten; recombinant; pH 7.4, 37 °C; Vmax 462.6 ± 62.5, Km(Ala-Pro-7-amido-4-trifluoromethylcoumarin) 0.000638 ± 0.0003 M, concentration(Ala-Pro-7-amido-4-trifluoromethylcoumarin) 0 to 0.004 M
Homo sapiens: dipeptidyl-peptidase IV (EC 3.4.14.5), DPP8 (Q6V1X1). Source: Structural requirements for catalysis, expression, and dimerization in the CD26/DPIV gene family (PMID 12534281).
  - forward direction; tissue 293T cell; recombinant; pH 7.4, 37 °C; Km(Ala-Pro-7-amido-4-trifluoromethylcoumarin) 0.00013 ± 3e-05 M
  - forward direction; tissue 293T cell
Homo sapiens: dipeptidyl-peptidase IV (EC 3.4.14.5), DPP8 (Q6V1X1). Source: Dipeptidyl peptidase 9 has two forms, a broad tissue distribution, cytoplasmic localization and DPIV-like peptidase activity (PMID 15245913).
  - forward direction; rate law Michaelis-Menten; recombinant; pH 7.4, 37 °C; concentration(Ala-Pro-7-amido-4-trifluoromethylcoumarin) 0 to 0.004 M, Vmax 237.5 ± 7.2, Km(Ala-Pro-7-amido-4-trifluoromethylcoumarin) 0.00018 ± 2e-05 M
Homo sapiens: dipeptidyl-peptidase IV (EC 3.4.14.5), DPP9 (Q86TI2). Source: Dipeptidyl peptidase 9 has two forms, a broad tissue distribution, cytoplasmic localization and DPIV-like peptidase activity (PMID 15245913).
  - forward direction; tissue CEM cell; rate law Michaelis-Menten; recombinant; pH 7.4, 37 °C; Km(Ala-Pro-7-amido-4-trifluoromethylcoumarin) 0.00018 ± 7e-05 M, Vmax 268.5 ± 23.1, concentration(Ala-Pro-7-amido-4-trifluoromethylcoumarin) 0 to 0.004 M
Homo sapiens: prolyl oligopeptidase (EC 3.4.21.26), FAP (Q12884). Source: Fibroblast activation protein, a dual specificity serine protease expressed in reactive human tumor stromal fibroblasts (PMID 10593948).
  - forward direction; rate law Michaelis-Menten; recombinant; pH 7.8, 37 °C; kcat/Km(Ala-Pro-7-amido-4-trifluoromethylcoumarin) 1.3e+05 M^-1 s^-1, Km(Ala-Pro-7-amido-4-trifluoromethylcoumarin) 0.00046 ± 4e-05 M
  - forward direction; inhibited by Diisopropyl fluorophosphate

Reaction: H2O + Ala-Pro-7-amido-4-trifluoromethylcoumarin <-> Ala-Pro + 7-Amino-4-trifluoromethylcoumarin (SABIO-RK)